pyrimidine deoxyribonucleotides de novo biosynthesis I

Organism: Arabidopsis thaliana
Source: AraCyc 15.0

Identifier: PWY-7184
Pathway class: Metabolic Clusters; Pyrimidine Deoxyribonucleotide De Novo Biosynthesis
Part of: superpathway of pyrimidine deoxyribonucleotides de novo biosynthesis
Linked pathways: dTMP -> pyrimidine deoxyribonucleosides salvage; dUMP -> pyrimidine deoxyribonucleosides salvage; CTP -> superpathway of pyrimidine ribonucleotides de novo biosynthesis; UDP -> superpathway of pyrimidine ribonucleotides de novo biosynthesis
Key reactions: THYMIDYLATESYN-RXN
Evidence: experimental
References: PMID 16669783

Summary:
General Background

Pyrimidine and purine nucleoside triphosphates are the activated precursors of DNA and RNA. The pyrimidine deoxyribonucleoside triphosphates dCTP and dTTP are incorporated into DNA while the ribonucleoside triphosphates CTP and UTP are incorporated into RNA. In addition, their diphosphates form activated derivatives of other molecules, such as UDP-α-D-glucose, CMP-3-deoxy-β-D-manno-octulosonate and dTDP-α-D-fucopyranose, for use in biosynthesis of polysaccharides, glycoproteins and phospholipids [PMID 9576794, 12369616, 16024685, 16669783].

In addition to de novo biosynthesis, salvage pathways reutilize exogenous free bases and nucleosides and some of the resulting pyrimidine nucleotides can enter the de novo biosynthesis pathways (see pyrimidine ribonucleosides salvage I, pyrimidine nucleobases salvage I and pyrimidine deoxyribonucleosides salvage). The de novo biosynthetic pathways consume relatively large amounts of high energy phosphate and reducing power, and thus organisms prefer to use salvage pathways when possible. However, the de novo biosynthetic pathways are necessary when exogenous precursors are limiting. In order to conserve resources, the de novo pathways are regulated both by allosteric enzymes and at the gene expression level. These essential, evolutionarily conserved biosynthetic and salvage pathways are found in both prokaryotes and eukaryotes.

About This Pathway

The pathway shown here illustrates the most common route in which pyrimidine ribonucleotides (CDP and UDP) are converted to their corresponding deoxyribonucleotides, and the DNA-specific thymine deoxyribonucleoside triphosphate dTTP is formed. It is found in archaea, bacteria, fungi, plants and animals.

Deoxyribonucleotides are synthesized by reduction of ribonucleotides at the C2' position, which in this pathway is catalyzed by the rate-limiting enzyme EC 1.17.4.1, ribonucleoside-diphosphate reductase. Since this enzyme, which plays a central role in DNA replication and repair, can only perform the reduction of nucleoside-diphosphates, the conversion of the product of de novo biosynthesis, UMP, to a deoxyuridine form requires phosphorylation to UDP followed by reduction to dUDP. Likewise, reduction of the first cytidine-nucleotide that is formed de novo, CTP, to a deoxycytidine form requires dephosphorylation to CDP followed by reduction to dCDP.

Formation of the DNA-specific end product dTTP requires reductive methylation of dUMP to dTMP by 5,10-methylenetetrahydropteroyl mono-L-glutamate catalyzed by thymidylate synthase, EC 2.1.1.45 (some organisms have an alternative enzyme, as described in pyrimidine deoxyribonucleotides de novo biosynthesis III). The enzyme only accepts the mono-phosphorylated form dUMP. Thus, the first deoxyuridine nucleotide that is formed, dUDP, needs to be converted to the monophosphate form before it can be reduced/methylated. This is achieved in two steps - phosphorylation to dUTP, followed by the removal of a diphosphate group, resulting in dUMP.

Once dTMP is formed, two phosphorylations follow to form dTTP. The first step is catalyzed by the highly specific thymidylate kinase, while the second step is catalyzed by the broad substrate range enzyme nucleoside diphosphate kinase.

In organisms that contain the enzyme dCTP deaminase (EC 3.5.4.13"), a second route forms dUMP from dCDP (see pyrimidine deoxyribonucleotides de novo biosynthesis II).

Reactions in order:
1. UDP + a reduced thioredoxin => dUDP + an oxidized thioredoxin + H2O (EC 1.17.4.1; UDPREDUCT-RXN)
   enzyme: ribonucleoside-diphosphate reductase, encoded by AT5G40942.1; evidence: experimental, PMID 16399800
   enzyme: ribonucleoside-diphosphate reductase, encoded by AT3G23580.1 + AT2G21790.1; cofactors: binuclear non-heme iron cluster; evidence: experimental, PMID 10542051, 17346262, 7821432
2. dUDP + ATP => dUTP + ADP (EC 2.7.4.6; DUDPKIN-RXN)
   enzyme: nucleoside-diphosphate kinase, encoded by AT4G09320.1; evidence: computational
3. H2O + dUTP => H+ + dUMP + diphosphate (EC 3.6.1.23, 3.6.1.9; DUTP-PYROP-RXN)
   enzyme: dUTP diphosphatase, encoded by DUT (AT3G46940); cofactors: Mg2+; evidence: experimental, PMID 17565183
   enzyme: deoxyuridine triphosphatase, encoded by AT3G46940.2; evidence: computational
4. a 5,10-methylenetetrahydrofolate + dUMP => dTMP + a 7,8-dihydrofolate (EC 2.1.1.45; THYMIDYLATESYN-RXN)
   enzyme: dihydrofolate reductase/thymidylate synthase, encoded by AT4G34570.1, AT2G16370.1; evidence: computational
   enzyme: thymidylate synthase, encoded by AT2G21550.1; evidence: computational
   enzyme: thymidylate synthase, encoded by AT4G34570.1; evidence: computational, PMID 8374616
5. dTMP + ATP => ADP + dTDP (EC 2.7.4.12, 2.7.4.13, 2.7.4.9; DTMPKI-RXN)
   enzyme: dTMP kinase, encoded by AT5G59440.3; evidence: computational
6. dTDP + ATP => dTTP + ADP (EC 2.7.4.6; DTDPKIN-RXN)
   enzyme: nucleoside-diphosphate kinase, encoded by AT4G09320.1; evidence: computational
7. H2O + CTP => H+ + phosphate + CDP (EC 3.6.1.15; RXN-12195)
   enzyme: CTP phosphatase, encoded by AT5G66005.3; evidence: computational
8. CDP + a reduced thioredoxin => dCDP + an oxidized thioredoxin + H2O (EC 1.17.4.1; CDPREDUCT-RXN)
   enzyme: ribonucleoside-diphosphate reductase, encoded by AT5G40942.1; evidence: experimental, PMID 16399800
   enzyme: ribonucleoside-diphosphate reductase, encoded by AT3G23580.1 + AT2G21790.1; cofactors: binuclear non-heme iron cluster; evidence: experimental, PMID 10542051, 17346262, 7821432
9. dCDP + ATP => dCTP + ADP (EC 2.7.4.6; DCDPKIN-RXN)
   enzyme: nucleoside-diphosphate kinase, encoded by AT4G09320.1; evidence: computational

Genes (27): RNR2B, RNR2A, RNR1, NDPK1, DUT1, THY-2, AT2G21550, THY-1, ZEU1, AT5G66005, AT4G29700, AT4G29690, AT4G29680, AT4G29710, AT2G22530, AT4G23900, AT1G17410, AT4G23895, NDPK3, NDPK2, APY1, APY2, AT2G02970, AT1G14250, AT4G19180, AT1G14230, AT1G14240
